Teprotumumab (USAN/INN)
KEGG drug D09680
Also called: Teprotumumab (genetical recombination) (JAN); Teprotumumab-trbw; Tepezza (TN)

[Properties]
Formula: C6476H10012N1748O2000S40
Exact mass: 145548.4297
Mol weight: 145637.97
Type: Peptide Monoclonal antibody
Sequence: (Heavy chain) QVELVESGGG VVQPGRSQRL SCAASGFTFS SYGMHWVRQA PGKGLEWVAI IWFDGSSTYY ADSVRGRFTI SRDNSKNTLY LQMNSLRAED TAVYFCAREL GRRYFDLWGR GTLVSVSSAS TKGPSVFPLA PSSKSTSGGT AALGCLVKDY FPEPVTVSWN SGALTSGVHT FPAVLQSSGL YSLSSVVTVP SSSLGTQTYI CNVNHKPSNT KVDKKVEPKS CDKTHTCPPC PAPELLGGPS VFLFPPKPKD TLMISRTPEV TCVVVDVSHE DPEVKFNWYV DGVEVHNAKT KPREEQYNST YRVVSVLTVL HQDWLNGKEY KCKVSNKALP APIEKTISKA KGQPREPQVY TLPPSRDELT KNQVSLTCLV KGFYPSDIAV EWESNGQPEN NYKTTPPVLD SDGSFFLYSK LTVDKSRWQQ GNVFSCSVMH EALHNHYTQK SLSLSPGK (Light chain) EIVLTQSPAT LSLSPGERAT LSCRASQSVS SYLAWYQQKP GQAPRLLIYD ASKRATGIPA RFSGSGSGTD FTLTISSLEP EDFAVYYCQQ RSKWPPWTFG QGTKVESKRT VAAPSVFIFP PSDEQLKSGT ASVVCLLNNF YPREAKVQWK VDNALQSGNS QESVTEQDSK DSTYSLSSTL TLSKADYEKH KVYACEVTHQ GLSSPVTKSF NRGEC (Disulfide bridge: H22-H96, H145-H201, H62-H322, H368-H426, H227-H'230, L23-L88, L135-L195, H221-L215)

[Efficacy]
Anti-inflammatory, Insulin-like growth factor 1 receptor antibody

[Diseases]
Thyroid eye disease

[Targets]
IGF1R (CD221)

[Classification]
Anatomical Therapeutic Chemical (ATC) classification > L ANTINEOPLASTIC AND IMMUNOMODULATING AGENTS > L04 IMMUNOSUPPRESSANTS > L04A IMMUNOSUPPRESSANTS > L04AG Monoclonal antibodies > L04AG13 Teprotumumab
USP drug classification > Ophthalmic Agents > Ophthalmic Agents, Other > Teprotumumab
Therapeutic category of drugs in Japan > 1  Agents affecting nervous system and sensory organs > 13  Agents affecting sensory organs > 139  Miscellaneous > 1390  Miscellaneous
Target-based classification of drugs > Protein kinases > Receptor tyrosine kinases (RTK) > INSR family > IGF1R (CD221)
New drug approvals in the USA [br08319.html] > New molecular entities and new therapeutic biological products
New drug approvals in Europe [br08329.html] > European public assessment reports (EPAR) authorised medicine
New drug approvals in Japan [br08318.html] > Drugs with new active ingredients
New drug approvals in the USA, Europe and Japan [br08328.html] > Approval dates by FDA, EMA and PMDA

[Comment]
Treatment of Graves' disease
Therapeutic category: 1390
ATC code: L04AG13
Product: D09680<JP/US>

[Cross-references]
CAS: 89957-37-9
PubChem: 124490420
